Mannitol
Felis catus, Comparative Toxicogenomics Database, MeSH D008353

Interactions in context:
- Mannitol inhibits the reaction [Hydrogen Peroxide results in increased activity of MAPK1 protein] (PMID 15328380)
- Mannitol inhibits the reaction [Hydrogen Peroxide results in increased activity of MAPK3 protein] (PMID 15328380)
